Reaction: D-alanine + Two linked disacharide tetrapeptide and tripeptide murein units (uncrosslinked, middle of chain) = Two linked disacharide tetrapeptide murein units (uncrosslinked, middle of chain) + H2O
Mass and charge balanced.
Compounds:
- D-alanine (MNXM1105731; chebi:57416), C3H7NO2, charge 0, SMILES C[C@@H]([NH3+])C(=O)[O-]
- Two linked disacharide tetrapeptide and tripeptide murein units (uncrosslinked, middle of chain) (MNXM741016; biggM:murein4p3p), C71H109N13O39, charge -4, SMILES CC(=O)NC1=COC(CO)C(OC2OC(CO)C(OC3OC(CO)C(OC4OC(CO)C(O)C(O)C4NC(C)=O)C(OC(C)C(=O)NC(C)C(=O)NC(CCC(=O)[O-])C(=O)NC(CCCC([NH3+])C(=O)[O-])C(=O)[O-])C3NC(C)=O)C(O)C2NC(C)=O)C1OC(C)C(=O)NC(C)C(=O)NC(CCC(=O)[O-])C(=O)NC(CCCC([NH3+])C(=O)[O-])C(=O)NC(C)C(=O)[O-]
- Two linked disacharide tetrapeptide murein units (uncrosslinked, middle of chain) (MNXM741019; biggM:murein4p4p), C74H114N14O40, charge -4, SMILES CC(=O)NC1=COC(CO)C(OC2OC(CO)C(OC3OC(CO)C(OC4OC(CO)C(O)C(O)C4NC(C)=O)C(OC(C)C(=O)NC(C)C(=O)NC(CCC(=O)[O-])C(=O)NC(CCCC([NH3+])C(=O)[O-])C(=O)NC(C)C(=O)[O-])C3NC(C)=O)C(O)C2NC(C)=O)C1OC(C)C(=O)NC(C)C(=O)NC(CCC(=O)[O-])C(=O)NC(CCCC([NH3+])C(=O)[O-])C(=O)NC(C)C(=O)[O-]
- H2O (WATER; mnx:WATER), H2O, charge 0, SMILES [H]O[H]

The same reaction in each source database:
- BiGG: D-Alanine + Two linked disacharide tetrapeptide and tripeptide murein units (uncrosslinked, middle of chain) = H2O H2O + Two linked disacharide tetrapeptide murein units (uncrosslinked, middle of chain)

Names: Murein L,D-carboxypeptidase (murein4p4p) (periplasm); muramoyltetrapeptide carboxypeptidase
EC numbers: 3.4.17.13 (muramoyltetrapeptide carboxypeptidase)
Source identifiers: BiGG MLDCP1Bpp
MetaNetX MNXR152204
